ROMO1 (Homo sapiens): relations recorded in Comparative Toxicogenomics Database
This database curates links between chemicals and genes. Its gene-to-gene pairs are inferred by rule, often only because both genes are linked to the same chemical, so the cited papers may not show a direct effect.

ROMO1 has its expression controlled by INS [PMID 28628672].
ROMO1 has its state changed by ABCC1 [PMID 12018890, 23052202, 26598702]; AQP7 [PMID 11972053, 32406909]; AQP9 [PMID 11972053, 15336539, 16968895, 19100828, 19341753, 23563754 and 3 more]; AS3MT [PMID 28537708, 32406909]; CSF3 [PMID 22940758, 26598702]; CTSL [PMID 23968587, 32406909]; GSTO1 [PMID 16930657, 32406909]; PNP [PMID 12928150, 19248796, 32406909]; SLC2A1 [PMID 17064664, 26598702]; SLCO1B1 [PMID 16479312, 32406909].
ROMO1 is affected by 3-isobutyl-1-methyl-7H-xanthine [PMID 28628672]; Arsenic Trioxide [PMID 26598702]; Lactic Acid [PMID 30851411]; aristolochic acid A [PMID 33212167]; arsenite(3-) [PMID 32406909]; bisphenol A [PMID 25181051, 30903817]; bisphenol F [PMID 28628672]; chloropicrin [PMID 26352163]; chlorpyrifos [PMID 26435000, 37019170]; copper(II) sulfate [PMID 19549813]; cyclosporin A [PMID 25562108]; dexamethasone [PMID 25047013, 28628672]; dicrotophos [PMID 28302478]; doxorubicin [PMID 29803840]; hydralazine [PMID 17183730]; indometacin [PMID 28628672]; ivermectin [PMID 32959892]; potassium dichromate [PMID 23718831]; sodium arsenite [PMID 34032870]; sunitinib [PMID 31533062]; tris(2-butoxyethyl) phosphate [PMID 29024780]; valproic acid [PMID 17183730].
ROMO1 is in a complex with G3BP1.